Regulator: hsa-miR-138-5p
Type: microRNA
Organism: Homo sapiens
Identifier: URS000040780F_9606

Targets:
- hsa-miR-138-5p (microRNA) represses the expression of ADGRA2 by post transcriptional regulation. PMID 24582749
- hsa-miR-138-5p (microRNA) represses the expression of CTLA4 by post transcriptional regulation. PMID 26658052
- hsa-miR-138-5p (microRNA) represses the expression of GNAI2 by post transcriptional regulation. PMID 21079996
- hsa-miR-138-5p (microRNA) destabilizes LCN2 by post transcriptional regulation. PMID 39794698
- hsa-miR-138-5p (microRNA) represses the expression of PDCD1 by post transcriptional regulation. PMID 26658052